IPA generated pathway prediction for the NRF2-mediated oxidative stress response in the small intestine
Growth and stress response mechanisms underlying post-feeding regenerative organ growth in the Burmese python. Audra L. Andrew, et al. BMC Genomics. 2017;18:338. PMC5412052, F6

IPA generated pathway prediction for the NRF2-mediated oxidative stress response in the small intestine. Predicted activation state of the pathway was estimated using genes identified as significantly differentially expressed from our RNAseq data set. a Gene expression and predicted activity for the NRF2 pathway in the small intestine. Differentially expressed genes identified in our RNAseq data set are highlighted in red (upregulated) and blue (downregulated) while predicted activation states are highlighted in orange (activation) and green (inhibition). b CPA and URMA results for pathways and upstream regulatory molecules involved in NRF2 signaling and other related pathways

Automatic matches of the figure's words to Homo sapiens gene names (unchecked): BACH1, JUN, ATF4, VCP, FTL, UBB, CAT, FTH1, STIP1, CCT7, GPX2, ERP29, CLPP, PPIB, GSR, TXN, EPHX1, AOX1, NFKBIA
